protein FAM83
KEGG ortholog K23930
Symbol: FAM83

[Functional classification]
  KEGG Orthology (KO) > Brite Hierarchies > Protein families: signaling and cellular processes > Domain-containing proteins not elsewhere classified
  Domain-containing proteins not elsewhere classified > Other domain-containing proteins > Others

[Genes in model organisms]
  Homo sapiens (human): SACK1F, SACK1C, SACK1B, SACK1E, SACK1G, SACK1A
  Mus musculus (house mouse): Sack1b, Sack1f, Sack1a, Sack1g, Sack1c, Sack1e
  Rattus norvegicus (rat): Sack1g, Sack1e, Sack1f, Sack1b, Sack1a, Sack1c
  Danio rerio (zebrafish): sack1gb, sack1fb, sack1ga, sack1e, sack1fa, sack1b, sack1c, sack1a

[References]
  Li Y et al. BJ-TSA-9, a novel human tumor-specific gene, has potential as a biomarker of lung cancer. Neoplasia 7:1073-80 (2005) doi:10.1593/neo.05406
  Cipriano R et al. FAM83B mediates EGFR- and RAS-driven oncogenic transformation. J Clin Invest 122:3197-210 (2012) doi:10.1172/JCI60517
  Cipriano R et al. Conserved oncogenic behavior of the FAM83 family regulates MAPK signaling in human cancer. Mol Cancer Res 12:1156-65 (2014) doi:10.1158/1541-7786.MCR-13-0289
